Reaction: NADPH + O2 + Fimasartan <-> H2O + NADP+ + Fimasartan S-oxide (SABIO-RK)

Homo sapiens: unspecific monooxygenase (EC 1.14.14.1).
  - O2 + Fimasartan + NADPH => NADP+ + Fimasartan S-oxide + H2O; rate law Michaelis-Menten; recombinant; pH 7.4, 37 °C; concentration(unknown compound) 5e-08 M, concentration(Fimasartan) 0 to 0.000729 M, kcat/Km(Fimasartan) 3500 M^-1 s^-1, Km(Fimasartan) 2.2e-05 M, kcat 0.07833 s^-1
Homo sapiens: unspecific monooxygenase (EC 1.14.14.1), CYP3A4 (P08684). Source: Role of cytochrome P450 enzymes in fimasartan metabolism in vitro (PMID 29596975).
  - Fimasartan + NADPH + O2 => NADP+ + H2O + Fimasartan S-oxide; rate law Michaelis-Menten; recombinant; pH 7.4, 37 °C; Km(Fimasartan) 3.28e-05 M, concentration(Fimasartan) 0 to 0.000729 M, concentration(unknown compound) 5e-08 M, kcat/Km(Fimasartan) 5667 M^-1 s^-1, kcat 0.185 s^-1
Homo sapiens: unspecific monooxygenase (EC 1.14.14.1), CYP3A5 (P20815). Source: Role of cytochrome P450 enzymes in fimasartan metabolism in vitro (PMID 29596975).
  - O2 + Fimasartan + NADPH => Fimasartan S-oxide + NADP+ + H2O; rate law Michaelis-Menten; recombinant; pH 7.4, 37 °C; concentration(Fimasartan) 0 to 0.000729 M, kcat 0.1433 s^-1, concentration(unknown compound) 5e-08 M, kcat/Km(Fimasartan) 3167 M^-1 s^-1, Km(Fimasartan) 4.61e-05 M